Schematic biosynthetic pathways of tocopherol and tocotrienol synthesis
Vitamin E biofortification: enhancement of seed tocopherol concentrations by altered chlorophyll metabolism. Ping Qin, et al. Front Plant Sci. 2024;15(NA). PMC10925712, F1

Schematic biosynthetic pathways of tocopherol and tocotrienol synthesis. CHLSYN, chlorophyll synthetase; HPPD, p-hydroxyphenylpyruvate dioxygenase; HPT, homogentisate phytyltransferase; GGR, geranylgeranyl reductase; HGGT, homogentisate geranylgeranyl transferase; VTE5, phytol kinase; TyrA, prephenate dehydrogenase. HPT*: When the endogenous level of homogentisate is high, HPT can also catalyze the step from GGDP to MGGBQ towards tocotrienol synthesis

Candidate Homo sapiens genes, from OCR of the figure and alias matching: KLHL27, HPPD, HPT
